Peptidoglycan biosynthesis in Phenylobacterium zucineum (strain HLK1)

Class: Cell wall biogenesis

Member: Phospho-N-acetylmuramoyl-pentapeptide-transferase, gene mraY (PHZ_c2326), UniProt B4RFS3, EC 2.7.8.13
  UDP-N-acetyl-alpha-D-muramoyl-L-alanyl-gamma-D-glutamyl-meso-2,6-diaminopimeloyl-D-alanyl-D-alanine + di-trans,octa-cis-undecaprenyl phosphate = di-trans,octa-cis-undecaprenyl diphospho-N-acetyl-alpha-D-muramoyl-L-alanyl-D-glutamyl-meso-2,6-diaminopimeloyl-D-alanyl-D-alanine + UMP [RHEA:28386]
  Cofactors: Mg(2+)
  Location: Cell inner membrane; Multi-pass membrane protein
  Function: Catalyzes the initial step of the lipid cycle reactions in the biosynthesis of the cell wall peptidoglycan: transfers peptidoglycan precursor phospho-MurNAc-pentapeptide from UDP-MurNAc-pentapeptide onto the lipid carrier undecaprenyl phosphate, yielding undecaprenyl-pyrophosphoryl-MurNAc-pentapeptide, known as lipid I.
  Evidence for the pathway: by sequence model
Member: UDP-N-acetylenolpyruvoylglucosamine reductase, gene murB (PHZ_c2321), UniProt B4RFG1, EC 1.3.1.98
  UDP-N-acetyl-alpha-D-muramate + NADP(+) = UDP-N-acetyl-3-O-(1-carboxyvinyl)-alpha-D-glucosamine + NADPH + H(+) [RHEA:12248]
  Cofactors: FAD
  Location: Cytoplasm
  Evidence for the pathway: by sequence model
Member: UDP-N-acetylmuramate--L-alanine ligase, gene murC (PHZ_c2322), UniProt B4RFG2, EC 6.3.2.8
  UDP-N-acetyl-alpha-D-muramate + L-alanine + ATP = UDP-N-acetyl-alpha-D-muramoyl-L-alanine + ADP + phosphate + H(+) [RHEA:23372]
  Location: Cytoplasm
  Function: Cell wall formation.
  Evidence for the pathway: by sequence model
Member: UDP-N-acetylmuramoylalanine--D-glutamate ligase, gene murD (PHZ_c2325), UniProt B4RFS2, EC 6.3.2.9
  UDP-N-acetyl-alpha-D-muramoyl-L-alanine + D-glutamate + ATP = UDP-N-acetyl-alpha-D-muramoyl-L-alanyl-D-glutamate + ADP + phosphate + H(+) [RHEA:16429]
  Location: Cytoplasm
  Evidence for the pathway: by sequence model
Member: UDP-N-acetylglucosamine--N-acetylmuramyl-(pentapeptide) pyrophosphoryl-undecaprenol N-acetylglucosamine transferase, gene murG (PHZ_c2323), UniProt B4RFS0, EC 2.4.1.227
  di-trans,octa-cis-undecaprenyl diphospho-N-acetyl-alpha-D-muramoyl-L-alanyl-D-glutamyl-meso-2,6-diaminopimeloyl-D-alanyl-D-alanine + UDP-N-acetyl-alpha-D-glucosamine = di-trans,octa-cis-undecaprenyl diphospho-[N-acetyl-alpha-D-glucosaminyl-(1->4)]-N-acetyl-alpha-D-muramoyl-L-alanyl-D-glutamyl-meso-2,6-diaminopimeloyl-D-alanyl-D-alanine + UDP + H(+) [RHEA:31227]
  Location: Cell inner membrane; Peripheral membrane protein; Cytoplasmic side
  Function: Cell wall formation. Catalyzes the transfer of a GlcNAc subunit on undecaprenyl-pyrophosphoryl-MurNAc-pentapeptide (lipid intermediate I) to form undecaprenyl-pyrophosphoryl-MurNAc-(pentapeptide)GlcNAc (lipid intermediate II).
  Evidence for the pathway: by sequence model
Member: Glutamate racemase, gene murI (PHZ_c0121), UniProt B4RCD6, EC 5.1.1.3
  L-glutamate = D-glutamate [RHEA:12813]
  Function: Provides the (R)-glutamate required for cell wall biosynthesis.
  Evidence for the pathway: by sequence model
